Petrobactin biosynthesis: steps and enzymes across species

Class: Siderophore biosynthesis. Curated in 1 organisms.

Members:
- Spermidine-citrate ligase (EC 6.3.2.-), 1 protein: spermidine + citrate + ATP = N(8)-citryl-spermidine + AMP + diphosphate + H(+)
- Citryl-spermidine/3,4-dihydroxybenzoyl-citryl-spermidine:spermidine ligase (EC 6.3.2.-), 1 protein: N(8)-citryl-spermidine + spermidine + ATP = N(8),N'(8)-citryl-bis(spermidine) + AMP + diphosphate + H(+); N(1)-(3,4-dihydroxybenzoyl)-N(8)-citryl-spermidine + spermidine + ATP = N(1)-(3,4-dihydroxybenzoyl)-N(8),N'(8)-citryl-bis(spermidine) + AMP + diphosphate + H(+)
- 3,4-dihydroxybenzoate--[aryl-carrier protein] ligase (EC 6.2.1.62), 1 protein: holo-[aryl-carrier protein] + 3,4-dihydroxybenzoate + ATP = 3,4-dihydroxybenzoyl-[aryl-carrier protein] + AMP + diphosphate; 3,4-dihydroxybenzoate + ATP + H(+) = 3,4-dihydroxybenzoyl-5'-AMP + diphosphate; 3,4-dihydroxybenzoyl-5'-AMP + holo-[aryl-carrier protein] = 3,4-dihydroxybenzoyl-[aryl-carrier protein] + AMP + H(+)
- Acyl carrier protein AsbD, 1 protein
- Petrobactin synthase (EC 2.3.2.-), 1 protein: N(8)-citryl-spermidine + 3,4-dihydroxybenzoyl-[aryl-carrier protein] = N(1)-(3,4-dihydroxybenzoyl)-N(8)-citryl-spermidine + holo-[aryl-carrier protein] + H(+); N(8),N'(8)-citryl-bis(spermidine) + 3,4-dihydroxybenzoyl-[aryl-carrier protein] = N(1)-(3,4-dihydroxybenzoyl)-N(8),N'(8)-citryl-bis(spermidine) + holo-[aryl-carrier protein] + H(+); N(1)-(3,4-dihydroxybenzoyl)-N(8),N'(8)-citryl-bis(spermidine) + 3,4-dihydroxybenzoyl-[aryl-carrier protein] = petrobactin + holo-[aryl-carrier protein] + H(+)
- 3-dehydroshikimate dehydratase (EC 4.2.1.118), 1 protein: 3-dehydroshikimate = 3,4-dihydroxybenzoate + H2O
